(3R)-hydroxyoctacosanoyl-CoA (cpd40706) in ModelSEED biochemistry

formula C49H86N7O18P3S, charge -4; SMILES CCCCCCCCCCCCCCCCCCCCCCCCC[C@@H](O)CC(=O)SCCNC(=O)CCNC(=O)[C@H](O)C(C)(C)COP(=O)([O-])OP(=O)([O-])OC[C@H]1O[C@@H](n2cnc3c(N)ncnc32)[C@H](O)[C@@H]1OP(=O)([O-])[O-]; InChIKey NTFBHMWCTYUQPR-LAOISBJJSA-J

Synonyms: (3R)-3-hydroxyoctacosanoyl-CoA; (3R)-3-hydroxyoctacosanoyl-CoA(4-); (R)-3-OH-C28:0-CoA(4-); (R)-3-hydroxymontanoyl-CoA(4-); (R)-3-hydroxymontanoyl-coenzyme A(4-); (R)-3-hydroxyoctacosanoyl-coenzyme A(4-); 3'-phosphonatoadenosine 5'-{3-[(3R)-3-hydroxy-4-({3-[(2-{[(3R)-3-hydroxyoctacosanoyl]sulfanyl}ethyl)amino]-3-oxopropyl}amino)-2,2-dimethyl-4-oxobutyl] diphosphate}

MetaCyc CPD-22004; ChEBI 76382

Formed in:
- NADPH + H+ + 3-oxooctacosanyol-CoA <=> NADP + (3R)-hydroxyoctacosanoyl-CoA (rxn50948)
Consumed in:
- (3R)-hydroxyoctacosanoyl-CoA <=> H2O + (2E)-octacosenoyl-CoA (rxn50949)